MNXR188405: Inositol-1,4,5-trisphosphate 3-kinase

Reaction: 1D-myo-inositol 1,4,5-trisphosphate (MNXM1103971) + ATP (MNXM3) = 1D-myo-inositol 1,3,4,5-tetrakisphosphate (MNXM1363876) + H(+) (MNXM1) + ADP (MNXM40333)
Mass and charge balanced.
Compounds:
- 1D-myo-inositol 1,4,5-trisphosphate (MNXM1103971; chebi:203600), C6H9O15P3, charge -6, SMILES O=P([O-])([O-])O[C@@H]1[C@H](O)[C@H](O)[C@@H](OP(=O)([O-])[O-])[C@H](OP(=O)([O-])[O-])[C@H]1O
- ATP (MNXM3; chebi:30616), C10H12N5O13P3, charge -4, SMILES NC1=NC=NC2=C1N=CN2[C@@H]1O[C@H](COP(=O)([O-])OP(=O)([O-])OP(=O)([O-])[O-])[C@@H](O)[C@H]1O
- 1D-myo-inositol 1,3,4,5-tetrakisphosphate (MNXM1363876; chebi:57895), C6H8O18P4, charge -8, SMILES O=P([O-])([O-])O[C@H]1[C@H](O)[C@@H](OP(=O)([O-])[O-])[C@H](OP(=O)([O-])[O-])[C@@H](OP(=O)([O-])[O-])[C@H]1O
- H(+) (MNXM1; mnx:PROTON), H, charge 1, SMILES [H+]
- ADP (MNXM40333; chebi:456216), C10H12N5O10P2, charge -3, SMILES NC1=NC=NC2=C1N=CN2[C@@H]1O[C@H](COP(=O)([O-])OP(=O)([O-])[O-])[C@@H](O)[C@H]1O
EC numbers: 2.7.1.127 (inositol-trisphosphate 3-kinase)

The same reaction in each source database:
- BiGG MI145PK (Inositol-1,4,5-trisphosphate 3-kinase): ADP C10H12N5O10P2 + H+ + 1D myo Inositol 1 3 4 5 tetrakisphosphate C6H8O18P4 = ATP C10H12N5O13P3 + 1D myo Inositol 1 4 5 trisphosphate C6H9O15P3
- BiGG MI145PKn (Inositol 1 4 5 trisphosphate 3 kinase nucleus): ADP C10H12N5O10P2 + H+ + 1D myo Inositol 1 3 4 5 tetrakisphosphate C6H8O18P4 = ATP C10H12N5O13P3 + 1D myo Inositol 1 4 5 trisphosphate C6H9O15P3
- KEGG R03433 (ATP:1D-myo-inositol-1,4,5-trisphosphate 3-phosphotransferase): ATP + D-myo-Inositol 1,4,5-trisphosphate <=> ADP + 1D-myo-Inositol 1,3,4,5-tetrakisphosphate
- MetaCyc 2.7.1.127-RXN: D-myo-inositol (1,4,5)-trisphosphate + ATP => H+ + D-myo-inositol (1,3,4,5)-tetrakisphosphate + ADP
- Rhea 11020: 1D-myo-inositol 1,4,5-trisphosphate + ATP = 1D-myo-inositol 1,3,4,5-tetrakisphosphate + ADP + H(+)
- SABIO-RK 3229: ATP + D-myo-Inositol 1,4,5-trisphosphate = ADP + 1D-myo-Inositol 1,3,4,5-tetrakisphosphate
- ModelSEED rxn02460 (ATP:1D-myo-inositol-1,4,5-trisphosphate 3-phosphotransferase; 1D-myo-inositol-trisphosphate 3-kinase; Ins(1,4,5)P3 3-kinase; R03433; inositol-1,4,5-trisphosphate 3-kinase; inositol-trisphosphate 3-kinase): ATP + Ins(1,4,5)P3 = ADP + H+ + Inositol 1,3,4,5-tetrakisphosphate
- ModelSEED rxn17662 (inositol-trisphosphate 3-kinase; 1D-myo-inositol-trisphosphate 3-kinase; 2.7.1.127-RXN.n; ATP:1D-myo-inositol-1,4,5-trisphosphate 3-phosphotransferase; Ins(1,4,5)P3 3-kinase; inositol-1,4,5-trisphosphate 3-kinase): ATP + Ins(1,4,5)P3 = ADP + H+ + Inositol 1,3,4,5-tetrakisphosphate
- VMH MI145PK: ATP + 1D-myo-inositol 1,4,5-trisphosphate(6-) => h + ADP + 1D-myo-inositol 1,3,4,5-tetrakisphosphate(8-)
- VMH MI145PKn: ATP + 1D-myo-inositol 1,4,5-trisphosphate(6-) => h + ADP + 1D-myo-inositol 1,3,4,5-tetrakisphosphate(8-)
